Enoxaparin
Rattus norvegicus, Comparative Toxicogenomics Database, MeSH D017984

Effects on cell and tissue processes:
- Enoxaparin results in decreased cell death, in Neurons (PMID 21534203)
